PMVK (Homo sapiens): relations recorded in Comparative Toxicogenomics Database
Pathway Commons computed the links between genes from records about chemicals. Many just mean that two genes share a chemical or a treatment in the cited papers.

PMVK controls consumption of ATP [PMID 9392419].
PMVK has its expression controlled by NOG [PMID 27188386].
PMVK is affected by 4,4'-sulfonyldiphenol [PMID 34186270]; Arsenic [PMID 25304211]; Bisphenol B [PMID 34186270]; CGP 52608 [PMID 28238834]; Lactic Acid [PMID 30851411]; Vitamin E [PMID 19244175]; acrylamide [PMID 32763439]; bisphenol F [PMID 34186270]; cadmium atom [PMID 35301059]; cyclosporin A [PMID 25562108]; dicrotophos [PMID 28302478]; dorsomorphin [PMID 27188386]; hydralazine [PMID 17183730]; isotretinoin [PMID 20436886]; ivermectin [PMID 32959892]; methylmercury chloride [PMID 28001369]; perfluorooctanoic acid [PMID 18467677, 19429403, 20936131, 25868421]; phenylmercury acetate [PMID 26272509, 27188386]; selenomethionine [PMID 17222674]; sunitinib [PMID 31533062]; temozolomide [PMID 31758290]; testosterone enanthate [PMID 17440010]; urethane [PMID 28818685]; valproic acid [PMID 17183730, 17292431, 21427059, 23179753, 24535564, 25979313]; vorinostat [PMID 17593366, 20543569].
PMVK is in a complex with RORA.